Carnitine metabolism in Bacillus cereus (strain ZK / E33L)

Class: Amine and polyamine metabolism

Member: L-carnitine dehydrogenase, gene hbd (pE33L466_0384), UniProt Q4V182, EC 1.1.1.108
  carnitine + NAD(+) = 3-dehydrocarnitine + NADH + H(+) [RHEA:19265]
  Location: Cytoplasm
  Evidence for the pathway: by sequence model
